MNXR166707: acetate--[acyl-carrier protein] ligase

Reaction: acetyl-[ACP] (MNXM1091235) + diphosphate (MNXM11) + AMP (MNXM728294) = holo-[ACP] (MNXM1091285) + acetate (MNXM26) + ATP (MNXM3)
Not balanced or not checked.
EC numbers: 6.2.1.35 (acetate--[acyl-carrier protein] ligase)

The same reaction in each source database:
- Rhea 31339: holo-[ACP] + acetate + ATP = acetyl-[ACP] + AMP + diphosphate
